LINC01011 (Homo sapiens): relations recorded in Comparative Toxicogenomics Database

LINC01011 is affected by benzo[a]pyrene [PMID 27901495]; cisplatin [PMID 27392435]; sunitinib [PMID 31533062].